DUMP biosynthesis in Encephalitozoon cuniculi (strain GB-M1) (Microsporidian parasite)

Class: Pyrimidine metabolism

Sub-pathway: dUMP from dCTP (dUTP route)
Step 2 of 2: Deoxyuridine 5'-triphosphate nucleotidohydrolase, gene DUT1 (ECU06_0430), UniProt Q8SRS0, EC 3.6.1.23
  dUTP + H2O => dUMP + diphosphate + H(+) [RHEA:10248]
  Cofactors: Mg(2+)
